butyraldehyde
Rattus norvegicus, Comparative Toxicogenomics Database, MeSH C018475

Interactions in context:
- [AKR1B8 protein co-treated with NADP] affects the reduction of butyraldehyde (PMID 18845131)
